# GNAI3
Organism: Homo sapiens
Identifier: P08754
Protein name: Guanine nucleotide-binding protein G(i) subunit alpha-3

Regulation collected from pathway and interaction resources:
1. CCR5 (C-C chemokine receptor type 5) activates GNAI3 [HPRD, KEGG-MEDICUS, TCRcuration, Wang; PMID 15251452, 10508237, 10644702, 15337520, 16183910, 17084806, 18538863, 23109003]
2. CXCR4 (C-X-C chemokine receptor type 4) activates GNAI3 [KEGG-MEDICUS, SIGNOR, TCRcuration, Wang; PMID 33073183, 10508237, 10644702, 15337520, 16183910, 17084806, 18538863, 23109003]
3. ARRB1 (Beta-arrestin-1) inhibits GNAI3 [TCRcuration; PMID 10508237, 10644702, 15337520, 16183910, 17084806, 18538863, 23109003]
4. ARRB2 (Beta-arrestin-2) inhibits GNAI3 [TCRcuration; PMID 10508237, 10644702, 15337520, 16183910, 17084806, 18538863, 23109003]
5. GRK2 (G protein-coupled receptor kinase 2) acts on GNAI3 [TCRcuration; PMID 10508237, 10644702, 15337520, 16183910, 17084806, 18538863, 23109003]
6. GRK3 (G protein-coupled receptor kinase 3) acts on GNAI3 [TCRcuration; PMID 10508237, 10644702, 15337520, 16183910, 17084806, 18538863, 23109003]
7. GRK4 (G protein-coupled receptor kinase 4) acts on GNAI3 [TCRcuration; PMID 10508237, 10644702, 15337520, 16183910, 17084806, 18538863, 23109003]
8. GRK5 (G protein-coupled receptor kinase 5) acts on GNAI3 [TCRcuration; PMID 10508237, 10644702, 15337520, 16183910, 17084806, 18538863, 23109003]
9. GRK6 (G protein-coupled receptor kinase 6) acts on GNAI3 [TCRcuration; PMID 10508237, 10644702, 15337520, 16183910, 17084806, 18538863, 23109003]
10. RGS19 (Regulator of G protein signaling 19) acts on GNAI3 [ACSN, HINT, HPRD, Lit-BM-17; PMID 12011974, 20562099, 10364213, 16293724, 8524874, 8986788]
11. DRD2 (Dopamine receptor D2) activates GNAI3 [CA1, Cui2007, HPRD, SIGNOR, Wang; PMID 10384262, 1445393, 2898118, 10978845, 31160049]
12. MTNR1A (Melatonin receptor type 1A) activates GNAI3 [HINT, HPRD, SIGNOR, SPIKE; PMID 10598579, 17215244, 26514267, 31160049, 17145710]
13. RGS3 (Regulator of G protein signaling 3) acts on GNAI3 [ACSN, HPRD, MPPI; PMID 10999941, 12011974, 12534294, 20628572, 9858594]
14. ADORA1 (Adenosine receptor A1) activates GNAI3 [CA1, Cui2007, SIGNOR, Wang; PMID 3805010, 6162091, 6305455, 31160049]
15. CHRM2 (Muscarinic acetylcholine receptor M2) activates GNAI3 [CA1, Cui2007, SIGNOR, Wang; PMID 3919024, 3929139, 8786435, 31160049]
16. MTNR1B (Melatonin receptor type 1B) activates GNAI3 [HINT, HPRD, SIGNOR, SPIKE; PMID 17215244, 26514267, 31160049, 17145710]
17. CHRM4 (Muscarinic acetylcholine receptor M4) activates GNAI3 [CA1, Cui2007, SIGNOR, Wang; PMID 10347206, 7916637, 31160049]
18. CNR1 (Cannabinoid receptor 1) activates GNAI3 [CA1, Cui2007, HPRD, SIGNOR, Wang; PMID 15082510, 11168387, 31160049]
19. HTR1A (5-hydroxytryptamine receptor 1A) activates GNAI3 [CA1, Cui2007, HPRD, SIGNOR, Wang; PMID 1589591, 8218170, 31160049]
20. RGS2 (Regulator of G protein signaling 2) inhibits GNAI3 [CA1, Cui2007, HINT, Wang; PMID 9736641, 19478087, 9079700]
21. ADRA2A (Alpha-2A adrenergic receptor) activates GNAI3 [CA1, Cui2007, SIGNOR, Wang; PMID 1849000, 31160049]
22. BDKRB1 (B1 bradykinin receptor) activates GNAI3 [CA1, Cui2007, SIGNOR, Wang; PMID 11713280, 31160049]
23. CNR2 (Cannabinoid receptor 2) activates GNAI3 [CA1, Cui2007, SIGNOR, Wang; PMID 15082510, 31160049]
24. DRD1 (Dopamine receptor D1) activates GNAI3 [CA1, Cui2007, SIGNOR, Wang; PMID 1832710, 31160049]
25. DRD3 (Dopamine receptor D3) activates GNAI3 [CA1, Cui2007, SIGNOR, Wang; PMID 15102843, 31160049]
26. LPAR1 (Lysophosphatidic acid receptor 1) activates GNAI3 [HPRD, SIGNOR, Wang; PMID 9600933, 31160049]
27. MAP3K3 (Mitogen-activated protein kinase kinase kinase 3) acts on GNAI3 [PhosphoPoint, SPIKE; PMID 14743216, 17145710]
28. OPRD1 (Delta-type opioid receptor) activates GNAI3 [CA1, Cui2007, SIGNOR, Wang; PMID 15082510, 31160049]
29. OPRK1 (Kappa-type opioid receptor) activates GNAI3 [CA1, Cui2007, SIGNOR, Wang; PMID 15082510, 31160049]
30. OPRL1 (Nociceptin receptor) activates GNAI3 [CA1, Cui2007, SIGNOR, Wang; PMID 15082510, 31160049]
31. OPRM1 (Mu-type opioid receptor) activates GNAI3 [CA1, Cui2007, SIGNOR, Wang; PMID 15082510, 31160049]
32. PTAFR (Platelet-activating factor receptor) activates GNAI3 [CA1, Cui2007, SIGNOR, Wang; PMID 8858930, 31160049]
33. RIPK3 (Receptor-interacting serine/threonine-protein kinase 3) acts on GNAI3 [PhosphoPoint, SPIKE; PMID 14743216, 17145710]
34. S1PR1 (Sphingosine 1-phosphate receptor 1) activates GNAI3 [HPRD, Lit-BM-17, SIGNOR, Wang; PMID 8626678, 31160049]
35. SMO (Protein smoothened) activates GNAI3 [SIGNOR, Wang; PMID 16885213, 23074268]
36. SSTR1 (Somatostatin receptor type 1) activates GNAI3 [CA1, Cui2007, SIGNOR, Wang; PMID 8145728, 31160049]
37. SSTR2 (Somatostatin receptor type 2) activates GNAI3 [CA1, Cui2007, SIGNOR, Wang; PMID 1374909, 31160049]
38. ADORA2A (Adenosine receptor A2a) activates GNAI3 [SIGNOR; PMID 31160049]
39. ADORA2B (Adenosine receptor A2b) activates GNAI3 [SIGNOR; PMID 31160049]
40. ADORA3 (Adenosine receptor A3) activates GNAI3 [SIGNOR; PMID 31160049]
41. ADRA2B (Alpha-2B adrenergic receptor) activates GNAI3 [SIGNOR; PMID 31160049]
42. ADRA2C (Alpha-2C adrenergic receptor) activates GNAI3 [SIGNOR; PMID 31160049]
43. ADRB2 (Beta-2 adrenergic receptor) activates GNAI3 [InnateDB, KEGG-MEDICUS; PMID 23798571]
44. AGTR1 (Type-1 angiotensin II receptor) activates GNAI3 [SIGNOR; PMID 31160049]
45. APLNR (Apelin receptor) activates GNAI3 [SIGNOR; PMID 31160049]
46. AVPR1B (Vasopressin V1b receptor) activates GNAI3 [SIGNOR; PMID 31160049]
47. BDKRB2 (B2 bradykinin receptor) activates GNAI3 [SIGNOR; PMID 31160049]
48. CCKAR (Cholecystokinin receptor type A) activates GNAI3 [SIGNOR; PMID 31160049]
49. CCKBR (Gastrin/cholecystokinin type B receptor) activates GNAI3 [SIGNOR; PMID 31160049]
50. CHRM1 (Muscarinic acetylcholine receptor M1) activates GNAI3 [SIGNOR; PMID 31160049]
51. CHRM3 (Muscarinic acetylcholine receptor M3) activates GNAI3 [SIGNOR; PMID 31160049]
52. CHRM5 (Muscarinic acetylcholine receptor M5) activates GNAI3 [SIGNOR; PMID 31160049]
53. CXCR2 (C-X-C chemokine receptor type 2) activates GNAI3 [HPRD, Wang; PMID 8316840]
54. CYSLTR1 (Cysteinyl leukotriene receptor 1) activates GNAI3 [SIGNOR; PMID 31160049]
55. CYSLTR2 (Cysteinyl leukotriene receptor 2) activates GNAI3 [SIGNOR; PMID 31160049]
56. DRD4 (Dopamine receptor D4) activates GNAI3 [SIGNOR; PMID 31160049]
57. DRD5 (Dopamine receptor D5) activates GNAI3 [SIGNOR; PMID 31160049]
58. EDNRA (Endothelin-1 receptor) activates GNAI3 [SIGNOR; PMID 31160049]
59. EDNRB (Endothelin receptor type B) activates GNAI3 [SIGNOR, Wang; PMID 31160049]
60. F2R (Proteinase-activated receptor 1) activates GNAI3 [SIGNOR; PMID 31160049]
61. F2RL1 (Proteinase-activated receptor 2) activates GNAI3 [SIGNOR; PMID 31160049]
62. F2RL2 (Proteinase-activated receptor 3) activates GNAI3 [SIGNOR; PMID 31160049]
63. F2RL3 (Proteinase-activated receptor 4) activates GNAI3 [SIGNOR; PMID 31160049]
64. FFAR3 (Free fatty acid receptor 3) activates GNAI3 [SIGNOR; PMID 31160049]
65. FFAR4 (Free fatty acid receptor 4) activates GNAI3 [SIGNOR; PMID 31160049]
66. FPR1 (N-formyl peptide receptor 1) activates GNAI3 [SIGNOR; PMID 31160049]
67. FPR2 (N-formyl peptide receptor 2) activates GNAI3 [SIGNOR; PMID 31160049]
68. GALR1 (Galanin receptor type 1) activates GNAI3 [SIGNOR; PMID 31160049]
69. GALR2 (Galanin receptor type 2) activates GNAI3 [SIGNOR; PMID 31160049]
70. GALR3 (Galanin receptor type 3) activates GNAI3 [SIGNOR; PMID 31160049]
71. GHSR (Growth hormone secretagogue receptor type 1) activates GNAI3 [SIGNOR; PMID 31160049]
72. GNRHR (Gonadotropin-releasing hormone receptor) activates GNAI3 [SIGNOR; PMID 31160049]
73. GPR119 (Glucose-dependent insulinotropic receptor) activates GNAI3 [SIGNOR; PMID 31160049]
74. GPR132 (Probable G protein-coupled receptor 132) activates GNAI3 [SIGNOR; PMID 31160049]
75. GPR17 (Uracil nucleotide/cysteinyl leukotriene receptor) activates GNAI3 [SIGNOR; PMID 31160049]
76. GPR183 (G protein-coupled receptor 183) activates GNAI3 [SIGNOR; PMID 31160049]
77. GPR34 (Probable G protein-coupled receptor 34) activates GNAI3 [SIGNOR; PMID 31160049]
78. GPR35 (G protein-coupled receptor 35) activates GNAI3 [SIGNOR; PMID 31160049]
79. GPR84 (G protein-coupled receptor 84) activates GNAI3 [SIGNOR; PMID 31160049]
80. GRM7 (Metabotropic glutamate receptor 7) activates GNAI3 [CA1, Cui2007, Wang; PMID 10488094]
81. GRPR (Gastrin-releasing peptide receptor) activates GNAI3 [SIGNOR; PMID 31160049]
82. HCRTR1 (Orexin/Hypocretin receptor type 1) activates GNAI3 [SIGNOR; PMID 31160049]
83. HCRTR2 (Orexin receptor type 2) activates GNAI3 [SIGNOR; PMID 31160049]
84. HRH1 (Histamine H1 receptor) activates GNAI3 [SIGNOR; PMID 31160049]
85. HRH2 (Histamine H2 receptor) activates GNAI3 [SIGNOR; PMID 31160049]
86. HRH3 (Histamine H3 receptor) activates GNAI3 [SIGNOR; PMID 31160049]
87. HRH4 (Histamine H4 receptor) activates GNAI3 [SIGNOR; PMID 31160049]
88. HTR1B (5-hydroxytryptamine receptor 1B) activates GNAI3 [SIGNOR; PMID 31160049]
89. HTR1D (5-hydroxytryptamine receptor 1D) activates GNAI3 [SIGNOR; PMID 31160049]
90. HTR1E (5-hydroxytryptamine receptor 1E) activates GNAI3 [SIGNOR; PMID 31160049]
91. HTR1F (5-hydroxytryptamine receptor 1F) activates GNAI3 [SIGNOR; PMID 31160049]
92. HTR2A (5-hydroxytryptamine receptor 2A) activates GNAI3 [SIGNOR; PMID 31160049]
93. HTR2B (5-hydroxytryptamine receptor 2B) activates GNAI3 [SIGNOR; PMID 31160049]
94. HTR2C (5-hydroxytryptamine receptor 2C) activates GNAI3 [SIGNOR; PMID 31160049]
95. HTR4 (5-hydroxytryptamine receptor 4) activates GNAI3 [SIGNOR; PMID 31160049]
96. HTR7 (5-hydroxytryptamine receptor 7) activates GNAI3 [SIGNOR; PMID 31160049]
97. LPAR2 (Lysophosphatidic acid receptor 2) activates GNAI3 [SIGNOR; PMID 31160049]
98. LPAR3 (Lysophosphatidic acid receptor 3) activates GNAI3 [SIGNOR; PMID 31160049]
99. LPAR4 (Lysophosphatidic acid receptor 4) activates GNAI3 [SIGNOR; PMID 31160049]
100. LPAR5 (Lysophosphatidic acid receptor 5) activates GNAI3 [SIGNOR; PMID 31160049]
101. LPAR6 (Lysophosphatidic acid receptor 6) activates GNAI3 [SIGNOR; PMID 31160049]
102. LTB4R (Leukotriene B4 receptor 1) activates GNAI3 [SIGNOR; PMID 31160049]
103. LTB4R2 (Leukotriene B4 receptor 2) activates GNAI3 [SIGNOR; PMID 31160049]
104. MC3R (Melanocortin receptor 3) activates GNAI3 [SIGNOR; PMID 31160049]
105. MC4R (Melanocortin receptor 4) activates GNAI3 [SIGNOR; PMID 31160049]
106. MC5R (Melanocortin receptor 5) activates GNAI3 [SIGNOR; PMID 31160049]
107. MCHR1 (Melanin-concentrating hormone receptor 1) activates GNAI3 [SIGNOR; PMID 31160049]
108. MCHR2 (Melanin-concentrating hormone receptor 2) activates GNAI3 [SIGNOR; PMID 31160049]
109. MLNR (Motilin receptor) activates GNAI3 [SIGNOR; PMID 31160049]
110. MRGPRX1 (Mas-related G protein-coupled receptor member X1) activates GNAI3 [SIGNOR; PMID 31160049]
111. MRGPRX2 (Mas-related G protein-coupled receptor member X2) activates GNAI3 [SIGNOR; PMID 31160049]
112. NMBR (Neuromedin-B receptor) activates GNAI3 [SIGNOR; PMID 31160049]
113. NMUR2 (Neuromedin-U receptor 2) activates GNAI3 [SIGNOR; PMID 31160049]
114. NPBWR1 (Neuropeptides B/W receptor type 1) activates GNAI3 [SIGNOR; PMID 31160049]
115. NPFFR1 (Neuropeptide FF receptor 1) activates GNAI3 [SIGNOR; PMID 31160049]
116. NPFFR2 (Neuropeptide FF receptor 2) activates GNAI3 [SIGNOR; PMID 31160049]
117. OXGR1 (2-oxoglutarate receptor 1) activates GNAI3 [SIGNOR; PMID 31160049]
118. OXTR (Oxytocin receptor) activates GNAI3 [SIGNOR; PMID 31160049]
119. P2RY10 (Putative P2Y purinoceptor 10) activates GNAI3 [SIGNOR; PMID 31160049]
120. P2RY11 (P2Y purinoceptor 11) activates GNAI3 [SIGNOR; PMID 31160049]
121. P2RY12 (P2Y purinoceptor 12) activates GNAI3 [SIGNOR; PMID 31160049]
122. P2RY14 (P2Y purinoceptor 14) activates GNAI3 [SIGNOR; PMID 31160049]
123. P2RY4 (P2Y purinoceptor 4) activates GNAI3 [SIGNOR; PMID 31160049]
124. PRLHR (Prolactin-releasing peptide receptor) activates GNAI3 [SIGNOR; PMID 31160049]
125. PTGER3 (Prostaglandin E2 receptor EP3 subtype) activates GNAI3 [SIGNOR; PMID 31160049]
126. S1PR2 (Sphingosine 1-phosphate receptor 2) activates GNAI3 [SIGNOR, Wang; PMID 31160049]
127. S1PR3 (Sphingosine 1-phosphate receptor 3) activates GNAI3 [SIGNOR, Wang; PMID 31160049]
128. S1PR5 (Sphingosine 1-phosphate receptor 5) activates GNAI3 [SIGNOR, Wang; PMID 31160049]
129. SSTR3 (Somatostatin receptor type 3) activates GNAI3 [SIGNOR; PMID 31160049]
130. SSTR4 (Somatostatin receptor type 4) activates GNAI3 [SIGNOR; PMID 31160049]
131. SSTR5 (Somatostatin receptor type 5) activates GNAI3 [SIGNOR; PMID 31160049]
132. TACR1 (Substance-P receptor) activates GNAI3 [SIGNOR; PMID 31160049]
133. TACR2 (Substance-K receptor) activates GNAI3 [SIGNOR; PMID 31160049]
134. TACR3 (Neuromedin-K receptor) activates GNAI3 [SIGNOR; PMID 31160049]
135. UTS2R (Urotensin-2 receptor) activates GNAI3 [SIGNOR; PMID 31160049]
136. Signalling regulators without a cited paper, each activates GNAI3: AR, CCR1, CCR10, CCR2, CCR3, CCR4, CCR6, CCR7, CCR8, CCR9, CXCL12, CXCR1, CXCR3, CXCR5, CXCR6, PF4, PTPN11, XCR1 [Wang]; CX3CR1 [KEGG-MEDICUS, Wang]; PROKR1, PROKR2 [KEGG-MEDICUS]
137. AR (Androgen receptor) regulates transcription of GNAI3 [HTRIdb; PMID 20610535]
138. HIF1A (Hypoxia-inducible factor 1-alpha) regulates transcription of GNAI3 [HTRIdb; PMID 19828020]
139. hsa-miR-222-3p targets the mRNA of GNAI3 [miRTarBase; PMID 25444921]
140. hsa-miR-24-2* targets the mRNA of GNAI3 [miRTarBase; PMID 34803495]
141. Binding partners, no direction known: CCDC88A [HINT, InnateDB; PMID 21209316, 25187647, 26126266]; GNAI3 [HINT, HPRD; PMID 12925752]; GNB1 [HINT, Lit-BM-17, Wang; PMID 16371464, 22186894, 26126266, 33961781, 34135510, 35210615, 35271311, 37286794, 38326620, 26186194]; GNB2 [HINT, Lit-BM-17; PMID 16371464, 33961781, 26186194]; GNB4 [HINT, Lit-BM-17; PMID 16371464, 33961781, 26186194]; GPSM1 [BioGRID, HINT, InnateDB; PMID 12719437, 21209316, 33961781]; GPSM2 [BioGRID, HINT, HPRD, HuRI, IntAct; PMID 12925752, 32296183]; GPSM3 [HuRI, IntAct; PMID 25416956, 32296183]; NUCB1 [HINT, HPRD; PMID 11752444, 9647645]; PCP2 [HuRI, IntAct; PMID 28514442, 32296183]; RGS10 [HINT, HPRD; PMID 18434541, 8774883, 11443111]; RGS12 [HINT, HPRD, Lit-BM-17; PMID 11387333, 33961781, 26186194]; RGS14 [HINT, HPRD, HuRI, IntAct, Lit-BM-17; PMID 11387333, 33961781, 21988832, 32296183, 26186194]; RGS16 [BioGRID, HINT, HPRD; PMID 10072511, 9079700]; RGS18 [BioGRID, HINT, HPRD; PMID 11563974, 11955952]; RGS20 [HINT, HPRD; PMID 12379657, 15488169]; RIC8A [HINT, HPRD, Lit-BM-17; PMID 12509430, 33961781, 26186194]; TSHR [HPRD, NetPath; PMID 8552586, 17891229]

Intercellular roles and location: adhesion, cell adhesion, intracellular, plasma membrane, receptor
SIGNOR pathways: GPCR_CRC; GPCR_HCC
NetPath pathways: Thyroid-stimulating hormone (TSH)
SignaLink pathways: Innate immune pathways; T-cell receptor